MNXR154688: Ap3AHydrolase

Reaction: P1,P3-Bis(5-adenosyl)triphosphate + H2O = ADP + AMP
Not balanced or not checked.

The same reaction in each source database:
- BiGG AP3AH (Ap3AHydrolase): ADP C10H12N5O10P2 + AMP C10H12N5O7P + 2 H+ = H2O H2O + P1,P3-Bis(5-adenosyl)triphosphate
